Organism: Bacteroides thetaiotaomicron (strain ATCC 29148 / DSM 2079 / JCM 5827 / CCUG 10774 / NCTC 10582 / VPI-5482 / E50)

Sub-pathway: dimethylallyl diphosphate from (2E)-4-hydroxy-3-methylbutenyl diphosphate
Step 1 of 1: 4-hydroxy-3-methylbut-2-enyl diphosphate reductase, gene ispH (BT_2061), UniProt Q8A625, EC 1.17.7.4
  isopentenyl diphosphate + 2 oxidized [2Fe-2S]-[ferredoxin] + H2O = (2E)-4-hydroxy-3-methylbut-2-enyl diphosphate + 2 reduced [2Fe-2S]-[ferredoxin] + 2 H(+) [RHEA:24488]
  dimethylallyl diphosphate + 2 oxidized [2Fe-2S]-[ferredoxin] + H2O = (2E)-4-hydroxy-3-methylbut-2-enyl diphosphate + 2 reduced [2Fe-2S]-[ferredoxin] + 2 H(+) [RHEA:24825]
  Cofactors: [4Fe-4S] cluster
  Function: Catalyzes the conversion of 1-hydroxy-2-methyl-2-(E)-butenyl 4-diphosphate (HMBPP) into a mixture of isopentenyl diphosphate (IPP) and dimethylallyl diphosphate (DMAPP). Acts in the terminal step of the DOXP/MEP pathway for isoprenoid precursor biosynthesis.
  Evidence for the pathway: by sequence model

Pathway: dimethylallyl diphosphate biosynthesis (isoprenoid biosynthesis) in Bacteroides thetaiotaomicron (strain ATCC 29148 / DSM 2079 / JCM 5827 / CCUG 10774 / NCTC 10582 / VPI-5482 / E50).
